DTX3L (Homo sapiens): relations recorded in Comparative Toxicogenomics Database
Pathway Commons computed the links between genes from records about chemicals. Many just mean that two genes share a chemical or a treatment in the cited papers.

DTX3L has its expression controlled by IFNA1 [PMID 20370541]; IFNA13 [PMID 20370541].
DTX3L is affected by 17beta-estradiol [PMID 21185374, 35192832]; FR900359 [PMID 37730182]; Licochalcone B [PMID 33647349]; N(alpha)-methyl-L-tryptophan [PMID 31054353]; S-(1,2-dichlorovinyl)-L-cysteine [PMID 35811015]; all-trans-retinoic acid [PMID 33167477]; belinostat [PMID 27188386]; bis(2-ethylhexyl) phthalate [PMID 31163220]; bisphenol A [PMID 29275510]; butanal [PMID 26079696]; caffeine [PMID 35688186]; copper(II) sulfate [PMID 19549813]; cyclosporin A [PMID 25562108]; dicrotophos [PMID 28302478]; diethylstilbestrol [PMID 36621641]; doxorubicin [PMID 29803840]; ethyl methanesulfonate [PMID 23649840]; formaldehyde [PMID 23649840]; hydroquinone [PMID 31256213]; lipopolysaccharide [PMID 30501627, 35811015]; methylparaben [PMID 31745603]; nickel atom [PMID 23195993, 24768652, 25583101]; paracetamol [PMID 21420995, 33387578]; sunitinib [PMID 31533062]; triclosan [PMID 30510588].
DTX3L is affected by urethane [PMID 28818685]; valproic acid [PMID 25979313, 29154799]; vorinostat [PMID 27188386]; zidovudine [PMID 20370541].